Ethylene Dibromide
Cricetulus griseus, Comparative Toxicogenomics Database, MeSH D015946

Ethylene Dibromide results in increased mutagenesis of gene:
- HPRT1 (PMID 9491396)
